A biochemical reaction

Equation
S-Adenosyl-L-methionine + Methanethiol <=> S-Adenosyl-L-homocysteine + Dimethyl sulfide

Compounds
S-Adenosyl-L-methionine (C00019, C15H22N6O5S)
S-Adenosyl-L-homocysteine (C00021, C14H20N6O5S)
Methanethiol (C00409, CH4S)
Dimethyl sulfide (C00580, C2H6S)

Substrate-product pairs
Methanethiol / Dimethyl sulfide (RC02653)

Pathways
Sulfur metabolism (map00920)
Metabolic pathways (map01100)
Microbial metabolism in diverse environments (map01120)

Name of this reaction: S-adenosyl-L-methionine:methanethiol S-methyltransferase
KEGG reaction R11546

Enzymes
methanethiol S-methyltransferase (EC 2.1.1.334)

Orthologs
methanethiol S-methyltransferase (mddA, K21310)

Cross-references
RHEA: 50431
